REPS2 (RALBP1 associated Eps domain containing 2)
Signalling relations curated in SPIKE. Organism: Homo sapiens.

- Interacts with: EPN1 [PMID 9422736]